# Regulation of NLRP3 inflammasome signaling pathway, NLRP3 inhibition
KEGG network element N01568, Homo sapiens
Type: Reference

Definition:
(CARD8,GPSM3,IRGM,NO) -| (NLRP3+PYCARD)

Steps:
1) (CARD8,GPSM3,IRGM,NO) (CARD8, GPSM3, IRGM, Nitric oxide) inhibits (NLRP3+PYCARD).

Metabolites:
* Nitric oxide (C00533)

Genes:
* CARD8; caspase recruitment domain family member 8 (GeneID 22900)
* GPSM3; G protein signaling modulator 3 (GeneID 63940)
* IRGM; immunity related GTPase M (GeneID 345611)
* NLRP3; NLR family pyrin domain containing 3 (GeneID 114548)
* PYCARD; PYD and CARD domain containing (GeneID 29108)

Network maps:
* NLR signaling (nt06521)

Pathways:
* NOD-like receptor signaling pathway (hsa04621)

References:
* Jo EK et al. Molecular mechanisms regulating NLRP3 inflammasome activation. Cell Mol Immunol 13:148-59 (2016) doi:10.1038/cmi.2015.95
* Ito S et al. CARD8 is a negative regulator for NLRP3 inflammasome, but mutant NLRP3 in cryopyrin-associated periodic syndromes escapes the restriction. Arthritis Res Ther 16:R52 (2014) doi:10.1186/ar4483
* Mehto S et al. The Crohn's Disease Risk Factor IRGM Limits NLRP3 Inflammasome Activation by Impeding Its Assembly and by Mediating Its Selective Autophagy. Mol Cell 73:429-445.e7 (2019) doi:10.1016/j.molcel.2018.11.018
